Drug: Onvansertib (USAN)
KEGG drug D11458

## Properties
Formula: C24H27F3N8O3
Exact mass: 532.2158
Mol weight: 532.52

## Efficacy
Antineoplastic, Polo-like kinase inhibitor

## Targets
PLK1

## Pathways of the targets
Cell cycle (hsa04110)

## Classification
Target-based classification of drugs > Protein kinases > Serine/threonine kinases > Other > PLK1

## Comment
Chemical structure group: DG03017

## Cross-references
CAS: 1034616-18-6
PubChem: 384585435
PDB-CCD: 937[PDBj]
